choline-phosphate cytidylyltransferase
KEGG ortholog K25658
Symbol: licC
EC: 2.7.7.15

Reactions catalysed
  CTP + Choline phosphate <=> Diphosphate + CDP-choline (R01890)

Pathways
  Teichoic acid biosynthesis (map00552)

Functional classification
  Enzymes > 2. Transferases > 2.7  Transferring phosphorus-containing groups > 2.7.7  Nucleotidyltransferases > 2.7.7.15  choline-phosphate cytidylyltransferase

Cross-references
  COG: COG4750
  GO: 0004105

References
  Campbell HA and Kent C. The CTP:phosphocholine cytidylyltransferase encoded by the licC gene of Streptococcus pneumoniae: cloning, expression, purification, and characterization. Biochim Biophys Acta 1534:85-95 (2001) doi:10.1016/s1388-1981(01)00174-3
